Grb2: innate immunity interactions
Curated in InnateDB. Organism: Mus musculus.

- Cd300lf physically associates with Grb2 (physical association). anti tag coimmunoprecipitation, pro-b cell, peripheral blood, PMID 19561101